Recurrent Urinary Tract Infections: Unraveling the Complicated Environment of Uncomplicated rUTIs
Recurrent Urinary Tract Infections: Unraveling the Complicated Environment of Uncomplicated rUTIs. Jonathan Josephs-Spaulding, et al. Front Cell Infect Microbiol. 2021;11:562525. PMC8340884, F2

The healthy or asymptomatic gut, vagina, and bladder microbiome is stable across individuals conditions. These microbiota protect their host-associated niche from foreign pathogens by controlling abiotic factors and outcompeting potentially invasive microbiota. Microbial dysbiosis and an adverse environment disrupts host homeostasis through various mechanisms such as: poor hygiene, metabolic changes (menopause, metabolic diseases, etc.), exposure to environmental metals or antibiotics, and consumption of food-borne pathogens. This allows for microbiota to transit between the perianal-urogenital pathway and in turn shapes other microbial communities towards dysbiosis and predisposes individuals to UTI pathophysiology.
